TAP42-RRD2-PPH21 phosphatase complex
Organism: Saccharomyces cerevisiae S288C
Complex Portal accession: CPX-1380

A serine/threonine protein phosphatase complex that plays a major role in TOR1/2 (P35169/P32600)-mediated signaling and gene expression. Rapamycin causes release of the phosphatase-RRD dimer from TAP42.

Properties: By similarity, the core enzyme of PP2A comprises a catalytic subunit, the C-subunit (PP2Ac), and a scaffolding protein, the A subunit. The substrate specificity of PP2A as well as its intracellular localization are defined by an array of distinct groups of B-type regulatory subunits that bind to the AC dimeric core to form a variety of heterotrimeric complexes.

Gene Ontology: protein serine/threonine phosphatase activity (GO:0004722); TOR signaling (GO:0031929); protein phosphatase type 2A complex (GO:0000159)

Components:
- manganese(2+) (CHEBI:29035), 2 copies
- PPH21 (Serine/threonine-protein phosphatase PP2A-1 catalytic subunit, UniProt P23594), 1 copy
- TAP42 (Type 2A phosphatase-associated protein 42, UniProt Q04372)
- RRD2 (Serine/threonine-protein phosphatase 2A activator 2, UniProt Q12461)

EC: 3.1.3.16
Evidence: physical interaction evidence used in manual assertion (ECO:0000353); intact:EBI-15641201